References for The Cyclic Oligonucleotide-based Antiphage Signaling System Cl- Channel Effector (CBASS-CCE) Family (TC 1.A.141)

Lowey, B., A.T. Whiteley, A.F.A. Keszei, B.R. Morehouse, I.T. Mathews, S.P. Antine, V.J. Cabrera, D. Kashin, P. Niemann, M. Jain, F. Schwede, J.J. Mekalanos, S. Shao, A.S.Y. Lee, and P.J. Kranzusch. (2020). CBASS Immunity Uses CARF-Related Effectors to Sense 3''-5''- and 2''-5''-Linked Cyclic Oligonucleotide Signals and Protect Bacteria from Phage Infection. Cell 182: 38-49.e17.
Millman, A., S. Melamed, G. Amitai, and R. Sorek. (2020). Diversity and classification of cyclic-oligonucleotide-based anti-phage signalling systems. Nat Microbiol 5: 1608-1615.
Tak, U., P. Walth, and A.T. Whiteley. (2023). Bacterial cGAS-like enzymes produce 2',3'-cGAMP to activate an ion channel that restricts phage replication. bioRxiv.